Equation: caffeine + NADPH + O2 + H(+) = theobromine + formaldehyde + NADP(+) + H2O
Left side:
- caffeine: CHEBI:27732; formula C8H10N4O2, charge 0; SMILES Cn1c(=O)c2c(ncn2C)n(C)c1=O
- NADPH [NADPH(4−)]: CHEBI:57783; formula C21H26N7O17P3, charge -4; SMILES NC(=O)C1=CN([C@@H]2O[C@H](COP(=O)([O-])OP(=O)([O-])OC[C@H]3O[C@@H](n4cnc5c(N)ncnc54)[C@H](OP(=O)([O-])[O-])[C@@H]3O)[C@@H](O)[C@H]2O)C=CC1
- O2 [dioxygen]: CHEBI:15379; formula O2, charge 0; SMILES O=O
- H(+) [hydron]: CHEBI:15378; formula H, charge 1; SMILES [H+]
Right side:
- theobromine: CHEBI:28946; formula C7H8N4O2, charge 0; SMILES Cn1cnc2c1c(=O)[nH]c(=O)n2C
- formaldehyde: CHEBI:16842; formula CH2O, charge 0; SMILES C=O
- NADP(+) [NADP(3−)]: CHEBI:58349; formula C21H25N7O17P3, charge -3; SMILES NC(=O)c1ccc[n+]([C@@H]2O[C@H](COP(=O)([O-])OP(=O)([O-])OC[C@H]3O[C@@H](n4cnc5c(N)ncnc54)[C@H](OP(=O)([O-])[O-])[C@@H]3O)[C@@H](O)[C@H]2O)c1
- H2O [water]: CHEBI:15377; formula H2O, charge 0; SMILES O
Reaction SMILES (left to right): CN1C=NC2=C1C(=O)N(C)C(=O)N2C.NC(=O)C1=CN([C@@H]2O[C@H](COP(=O)([O-])OP(=O)([O-])OC[C@H]3O[C@@H](N4C=NC5=C4N=CN=C5N)[C@H](OP(=O)([O-])[O-])[C@@H]3O)[C@@H](O)[C@H]2O)C=CC1.O=O.[H+]>>CN1C=NC2=C1C(=O)NC(=O)N2C.[H]C([H])=O.NC(=O)C1=CC=C[N+]([C@@H]2O[C@H](COP(=O)([O-])OP(=O)([O-])OC[C@H]3O[C@@H](N4C=NC5=C4N=CN=C5N)[C@H](OP(=O)([O-])[O-])[C@@H]3O)[C@@H](O)[C@H]2O)=C1.[H]O[H]
Status: approved, chemically balanced.

Enzymes curated in Swiss-Prot (1 proteins, 1 organisms):
- Pseudomonas putida (Arthrobacter siderocapsulatus): ndmA (H9N289; experimental; PMID:22328667)

Literature: PMID:7461603, PMID:22328667, PMID:20966097

Enzyme classification: EC 1.14.13.178, methylxanthine N(1)-demethylase
Cross-references: MetaCyc RXN-11513; KEGG R07956
Comment: cited by: "Enzymes involved in theobromine production from caffeine by Pseudomonas putida No. 352." Asano Y, Komeda T, Yamada H. Biosci. Biotech. Biochem., 58 (12), 2303-2304, 1994.
Rhea entry RHEA:36271.
